Pathway figure: Regulation pathways of Arc transcription in BDNF- and Ca2+-mediated signaling
Paper: Regulation of BDNF-mediated transcription of immediate early gene Arc by intracellular calcium and calmodulin. Fei Zheng, et al. J Neurosci Res. ;87(2):380-392. PMC2628963, F7

Caption: Regulation pathways of Arc transcription in BDNF- and Ca2+-mediated signaling. A). BDNF-mediated Arc expression is controlled through MAPK pathway and gated by intracellular calcium. Upon the activation of TrkB by BDNF, Ras-Raf-MAPK, PI3K, and PLC-γsignaling pathways are stimulated. It appeared that they are independent, no cross talk was identified among them in BDNF-stimulated neurons, and MAPK signaling is the sole regulator for Arc transcription. In addition, [Ca2+]i regulates Arc transcription in parallel to MAPK. Furthermore, CaM may regulate Arc transcription through Ras-Raf-MAPK, but is independent of [Ca2+]i and not through CaMKs. B) Ca2+-mediated Arc transcription requires MAPK, PI3K, extracellular Ca2+, intracellular Ca2+, CaM, and CaMK activity. It appeared that PI3K and CaMK regulated Arc transcription through ERK. Although a transient influx of extracellular Ca2+ is required for ERK activation, [Ca2+]i is not required for ERK activation. Even with the activation of ERK, chelation of [Ca2+]i blocks Arc up-regulation. This implicates that ERK and [Ca2+]i are also parallel pathways in KCl-stimulated neurons. “?” indicates that the mechanism is unknown.
